Mononucleotide
KEGG compound C02171

Properties
  Formula: C5H10O7PR

Reactions
  Dinucleotide + H2O <=> 2 Mononucleotide (R00056, EC 3.6.1.-)

Comment
  Generic compound in reaction hierarchy

Cross-references
  PubChem: 5246
  ChEBI: 29075
